EC 3.2.1.68: isoamylase (BRENDA) (part 3 of 3)
Reaction: alpha-Glcp-(1-3)-alpha-Glcp-(1-6)-[alpha-Glcp-(1-3)-alpha-Glcp-(1-6)-alpha-Glcp-(1-3)-alpha-Glcp-(1-3)]-alpha-Glcp-(1-3)-alpha-Glcp + 2 H2O = 2 alpha-Glcp-(1-3)-alpha-Glcp + alpha-Glcp-(1-3)-alpha-Glcp-(1-3)-alpha-Glcp-(1-3)-alpha-Glcp

Protein in Phaseolus vulgaris: PvISA1 (A4PIS8), PvISA2 (A4PIS9), PvISA3 (A4PIT0) (PvISA1 (A4PIS8): kidney bean; PvISA2 (A4PIS9): kidney bean; PvISA3 (A4PIT0): kidney bean) [Takashima 2007]
Substrates and products in Phaseolus vulgaris: amylopectin + H2O -> linear maltooligosaccharides [Takashima 2007]; beta limit dextrin + H2O -> linear maltooligosaccharides [Takashima 2007]; glycogen + H2O -> linear maltooligosaccharides [Takashima 2007]; pullulan + H2O -> linear maltooligosaccharides [Takashima 2007]
Specific activity in Phaseolus vulgaris: 0.77 µmol/min/mg (pullulan as substrate) [Takashima 2007]; 0.95 µmol/min/mg (pullulan as substrate) [Takashima 2007]; 3.51 µmol/min/mg (amylopectin as substrate) [Takashima 2007]; 6.58 µmol/min/mg (beta limit dextrin as substrate) [Takashima 2007]; 8.95 µmol/min/mg (gylcogen as substrate) [Takashima 2007]; 14.98 µmol/min/mg (amylopectin as substrate) [Takashima 2007]; 17.16 µmol/min/mg (gylcogen as substrate) [Takashima 2007]; 29.05 µmol/min/mg (beta limit dextrin as substrate) [Takashima 2007]
Source tissue in Phaseolus vulgaris: leaf [Takashima 2007]; seed [Takashima 2007]
Subunits in Phaseolus vulgaris: monomer (1 * 60000, SDS-PAGE) [Takashima 2007]; tetramer (heterotetramer with PvISA1, 2 * 87000 PyISA1 and 2 * 93000 PvISA2, SDS-PAGE) [Takashima 2007]; tetramer (heterotetramer with PvISA2, 2 * 87000 PvISA1 and 2 * 93000 PvISA2, SDS-PAGE) [Takashima 2007]
Molecular weight in Phaseolus vulgaris: 60000 Da (1 * 60000, SDS-PAGE) [Takashima 2007]; 80000 Da (gel permeation chromatography) [Takashima 2007]; 87000 Da (heterotetramer with PvISA1, 2 * 87000 PyISA1 and 2 * 93000 PvISA2, SDS-PAGE) [Takashima 2007]; 87000 Da (heterotetramer with PvISA2, 2 * 87000 PvISA1 and 2 * 93000 PvISA2, SDS-PAGE) [Takashima 2007]; 93000 Da (heterotetramer with PvISA1, 2 * 87000 PyISA1 and 2 * 93000 PvISA2, SDS-PAGE) [Takashima 2007]; 93000 Da (heterotetramer with PvISA2, 2 * 87000 PvISA1 and 2 * 93000 PvISA2, SDS-PAGE) [Takashima 2007]; 370000 Da (gel permeation chromatography) [Takashima 2007]
Purification in Phaseolus vulgaris: Q sepharose column chromatography [Takashima 2007]
Names used in Phaseolus vulgaris: glycogen alpha-1,6-glucanohydrolase [Takashima 2007]; isoamylase [Takashima 2007]; PvISA1 [Takashima 2007]; PvISA2 [Takashima 2007]; PvISA3 [Takashima 2007]

Protein in Lipomyces kononenkoae: yeast, strain IGC 4051 [Spencer-Martins 1982]
Natural substrates and products in Lipomyces kononenkoae: starch + H2O -> ? [Spencer-Martins 1982]
Substrates and products in Lipomyces kononenkoae: amylopectin + H2O -> maltose + maltooligosaccharides (or the beta-limit dextrins, cleaves the branching points completely in vitro) [Spencer-Martins 1982]; D-glucose + H2O -> ? (59% of the activity with dextrin as substrate) [Spencer-Martins 1982]; dextrin + H2O -> ? (enzyme activity 100%) [Spencer-Martins 1982]; glycogen + H2O -> maltose + maltooligosaccharides (cleaves the branching points completely in vitro) [Spencer-Martins 1982]; glycogen + H2O -> maltose + maltooligosaccharides (or the beta-limit dextrins) [Spencer-Martins 1982]; maltotriose + H2O -> ? (activity 28%) [Spencer-Martins 1982]; panose + H2O -> D-glucose + maltose (acts very slowly, small amounts of product formed after 24 h) [Spencer-Martins 1982]; saccharose + H2O -> ? (activity 67%) [Spencer-Martins 1982]
Specific activity in Lipomyces kononenkoae: 52 µmol/min/mg [Spencer-Martins 1982]
Localisation in Lipomyces kononenkoae: extracellular [Spencer-Martins 1982]
Molecular weight in Lipomyces kononenkoae: 65000 Da (gel filtration, 0.5-m Bio-Gel A) [Spencer-Martins 1982]
pH optimum in Lipomyces kononenkoae: 5.6 (starch) [Spencer-Martins 1982]
Temperature optimum in Lipomyces kononenkoae: 30 °C (starch) [Spencer-Martins 1982]
Stability in Lipomyces kononenkoae: very unstable, even at low temperatures [Spencer-Martins 1982]
Application in Lipomyces kononenkoae: nutrition (production of high-maltose syrups and highly purified maltose by a combination of debranching enzymes) [Spencer-Martins 1982]
Names used in Lipomyces kononenkoae: glycogen 6-glucanohydrolase [Spencer-Martins 1982]

Protein in Flavobacterium sp.: studied in [Krohn 1997]
Substrates and products in Flavobacterium sp.: maltose + H2O -> ? (iam gene induced by maltose) [Krohn 1997]
Specific activity in Flavobacterium sp.: 3 µmol/min/mg (pullulan, recombinant isoamylase) [Krohn 1997]; 50 µmol/min/mg [Krohn 1997]; 54.6 µmol/min/mg (amylose, recombinant isoamylase) [Krohn 1997]; 120 µmol/min/mg (potato starch, recombinant isoamylase) [Krohn 1997]; 154 µmol/min/mg (rice starch, recombinant isoamylase) [Krohn 1997]; 172 µmol/min/mg (corn amylopectin, recombinant isoamylase) [Krohn 1997]; 174 µmol/min/mg (rabbit liver glycogen, recombinant isoamylase) [Krohn 1997]; 182 µmol/min/mg (oyster glycogen, recombinant isoamylase) [Krohn 1997]
Localisation in Flavobacterium sp.: extracellular [Krohn 1997]
Molecular weight in Flavobacterium sp.: 83000 Da (SDS-PAGE, co-purified with a second minor band of 75000, probably C-terminal truncation of the native enzyme in vivo or during purification) [Krohn 1997]
pH optimum in Flavobacterium sp.: 6.3 (only isoamylase with neutral pH optimum) [Krohn 1997]
pH range in Flavobacterium sp.: 6-7 [Krohn 1997]
pH stability in Flavobacterium sp.: 6.5-7 (assayed at 22°C enzyme displays broader activity and stability optima of pH 5.0 -7.5) [Krohn 1997]
Cloning in Flavobacterium sp.: iam gene cloned and expressed in Escherichia coli JM101, pMON17481, production of a nonsecreted signal peptide-less isoamylase [Krohn 1997]
Application in Flavobacterium sp.: nutrition (industrial production of various syrups from starch) [Krohn 1997]

Protein in Dickeya chrysanthemi: PY35 [Lim 2001]
Substrates and products in Dickeya chrysanthemi: amylopectin + H2O -> ? (product: hydrolysis of alpha-1,6-linkages) [Lim 2001]; glycogen + H2O -> ? (80% activity compared to amylopectin) [Lim 2001]; no substrate: dextran, amylose [Lim 2001]
Metals and ions in Dickeya chrysanthemi: CaCl2 (5 mM, 120% of activity) [Lim 2001]
Inhibitors (-) in Dickeya chrysanthemi: ammonium sulfate (0.5 M, 30% residual activity) [Lim 2001]; CuCl2 (5 mM, 30% residual activity) [Lim 2001]; EDTA (5 mM, 80% residual activity) [Lim 2001]; MgCl2 (5 mM, 70% residual activity) [Lim 2001]; MnCl2 (5 mM, 80% residual activity) [Lim 2001]; sodium dodecylsulfate (1 mM, no residual activity) [Lim 2001]; ZnCl2 (5 mM, 20% residual activity) [Lim 2001]
Subunits in Dickeya chrysanthemi: x * 74100, deduced from gene sequence, x * 74000, SDS-PAGE [Lim 2001]
Molecular weight in Dickeya chrysanthemi: 74000 Da (x * 74100, deduced from gene sequence, x * 74000, SDS-PAGE) [Lim 2001]; 74100 Da (x * 74100, deduced from gene sequence, x * 74000, SDS-PAGE) [Lim 2001]
pH optimum in Dickeya chrysanthemi: 7 [Lim 2001]
Temperature optimum in Dickeya chrysanthemi: 40 °C [Lim 2001]

Protein in Myroides odoratus: studied in [Ray 2011]
Substrates and products in Myroides odoratus: alpha-limit dextrin + H2O -> linear maltooligosaccharides [Ray 2011]; amylopectin + H2O -> maltose + maltooligosaccharides (isoamylase is a direct debranching enzyme with the ability to cleave all the alpha-1,6 linkages of glycogen both inner and outer branching points of soluble amylopectin) [Ray 2011]; beta-limit dextrin + H2O -> linear maltooligosaccharides [Ray 2011]; glycogen + H2O -> maltose + maltooligosaccharides [Ray 2011]; no activity towards pullulan [Ray 2011]
Subunits in Myroides odoratus: x * 83000, SDS-PAGE [Ray 2011]
Molecular weight in Myroides odoratus: 83000 Da (x * 83000, SDS-PAGE) [Ray 2011]
Cloning in Myroides odoratus: expressed in Escherichia coli [Ray 2011]
Purification in Myroides odoratus: ammonium sulfate precipitation, DEAE cellulose column chromatography, CM-cellulose column chromatography, and DEAE-Sephadex gel filtration [Ray 2011]
Application in Myroides odoratus: food industry (saccharification potential of isoamylases is employed in food industry for preparation of high glucose syrup, maltose, maltitol, trehalose, cyclodextrin and resistant starch from starch) [Ray 2011]; isoamylase can potentially be used in the elucidation of fine structures of polysaccharides and related alpha-glucans and can be also be used as effective additive in dishwashing and laundry detergents [Ray 2011]
Names used in Myroides odoratus: glycogen-6-glucanohydrolase [Ray 2011]

Protein in Amaranthus cruentus: A0A0A8IC08 (gene ArDBE) [Park 2014]
Natural substrates and products in Amaranthus cruentus: starch + H2O -> ? (hydrolysis of alpha-1,6-glycosidic linkages) [Park 2014]
Source tissue in Amaranthus cruentus: not detected in the stem, petiole, or root at the four-leaf stage, while at the six-leaf stage the enzyme's mRNA is present in all of the non-storage tissues, quantitative expression analysis, overview [Park 2014]; seed [Park 2014]
Subunits in Amaranthus cruentus: x * 90500, about, sequence calculation [Park 2014]; the enzym eis an (alphabeta)8-barrel protein [Park 2014]
Molecular weight in Amaranthus cruentus: 90500 Da (x * 90500, about, sequence calculation) [Park 2014]
Cloning in Amaranthus cruentus: gene ArDBE, DNA and amino acid sequence determination and analysis, sequence comparisons and phylogenetic analysis [Park 2014]
Names used in Amaranthus cruentus: ArDBEp [Park 2014]; DBE [Park 2014]; DBEI [Park 2014]; debranching enzyme [Park 2014]; ISA1-type DBE [Park 2014]

Protein in Triticum aestivum: studied in [Genschel 2002, Kubo 2005]
Natural substrates and products in Triticum aestivum: involved in synthesis of reserve and leaf starches [Genschel 2002]; isoamylase1 is directly involved in the synthesis of amylopectin [Kubo 2005]
Localisation in Triticum aestivum: soluble [Genschel 2002]
Source tissue in Triticum aestivum: endosperm [Genschel 2002]; kernel (developing) [Genschel 2002]
Subunits in Triticum aestivum: x * 83400, deduced from genen sequence [Genschel 2002]
Cloning in Triticum aestivum: introduction of ISA1 gene from Triticum aestivum (TaISA1 from the D genome donor Aegilops tauschii) into a rice sugary-1 mutant line EM914 in which starch is completely replaced by phytoglycogen in the endosperm [Kubo 2005]
Names used in Triticum aestivum: ISA1 [Kubo 2005]; isoamylase1 [Kubo 2005]

Protein in Pseudomonas sp.: studied in [Mutungi 2009, Xu 2014, Hu 2016]
Substrates and products in Pseudomonas sp.: starch + H2O -> ? (debranching of Cassava starch in concert with pullulanase yielding resistant starch type III. Effects of starch concentration, isoamylase concentration and incubation time on hydrolysis of cassava starch, overview) [Mutungi 2009]; amylomaize + H2O -> ? (debranching) [Xu 2014]; ginkgo starch + H2O -> ginkgo amylose (74.74% yield at pH 5.0 and 52°C after 170 min) [Hu 2016]
Source tissue in Pseudomonas sp.: commercial preparation [Mutungi 2009, Xu 2014]
Variants in Pseudomonas sp.: Cassava starch is debranched by treatment with isoamylase and pullulanase and the yield of resistant starch type III, method optimization with respect to starch solids concentration, incubation time, and enzyme concentration using central composite rotatable design [Mutungi 2009]
pH optimum in Pseudomonas sp.: 5 [Hu 2016]
Temperature optimum in Pseudomonas sp.: 52 °C [Hu 2016]
Application in Pseudomonas sp.: synthesis (the enzyme is used for debranching of amylomaize in the production of cycloamylose, natural amylopectin containing starch with enhanced conversion yield after debranching, use of Thermus aquaticus 4-alpha-glucanotransferase for conversion of debranched amylomaize amylose and amylomaize amylopectin into cycloamylose, overview) [Xu 2014]

Protein in Crocosphaera subtropica ATCC 51142: studied in [Kobayashi 2016]
Substrates and products in Crocosphaera subtropica ATCC 51142: amylopectin + H2O -> ? (the enzyme can debranch almost all of component chains of amylopectin and shows 9.4% activity compared to phosphorylase a limit dextrin) [Kobayashi 2016]; beta-amylase limit dextrin + H2O -> ? (the enzyme shows 55% activity compared to phosphorylase a limit dextrin) [Kobayashi 2016]; oyster glycogen + H2O -> ? (the enzyme shows 14% activity compared to phosphorylase a limit dextrin) [Kobayashi 2016]; phosphorylase a limit dextrin + H2O -> ? (100% activity) [Kobayashi 2016]; phytoglycogen + H2O -> ? (the liberated chains formed two distinct peaks: the first large peak of DP3-4 and the second small peak of DP5-10) [Kobayashi 2016]
Cloning in Crocosphaera subtropica ATCC 51142: expressed in Escherichia coli BL21 cells [Kobayashi 2016]
Purification in Crocosphaera subtropica ATCC 51142: HitrapQ column chromatography and TSKgel DEAE-5PW column chromatography [Kobayashi 2016]
Names used in Crocosphaera subtropica ATCC 51142: ISA [Kobayashi 2016]

Protein in Escherichia coli: studied in [Kobayashi 2016]
Substrates and products in Escherichia coli: amylopectin + H2O -> ? (the enzyme shows 0.8% activity compared to phosphorylase a limit dextrin) [Kobayashi 2016]; beta-amylase limit dextrin + H2O -> ? (the enzyme shows 34% activity compared to phosphorylase a limit dextrin) [Kobayashi 2016]; oyster glycogen + H2O -> ? (the enzyme shows 2% activity compared to phosphorylase a limit dextrin) [Kobayashi 2016]; phosphorylase a limit dextrin + H2O -> ? (100% activity) [Kobayashi 2016]; phytoglycogen + H2O -> ? (the enzyme removes only exclusively chains of DP3 and DP4 when incubated with phytoglycogen while DP5-7 chains are slightly liberated after the prolonged incubation) [Kobayashi 2016]
Cloning in Escherichia coli: expressed in Escherichia coli BL21 cells [Kobayashi 2016]
Purification in Escherichia coli: HitrapQ column chromatography and TSKgel DEAE-5PW column chromatography [Kobayashi 2016]
Names used in Escherichia coli: GlgX [Kobayashi 2016]

Protein in Arthrobacter sp.: gene treX, component of a treXYZ operon [Maruta 2000]
Natural substrates and products in Arthrobacter sp.: glycogen + H2O -> maltodextrin [Maruta 2000]; isoamylase catalyzes the hydrolysis of alpha-1,6-glucosidic linkage specifically in amylopectin, glycogen and derived oligosaccharides [Maruta 2000]
Localisation in Arthrobacter sp.: cell surface (TreX may be located at the cell surface due to the proline-rich region) [Maruta 2000]
Cloning in Arthrobacter sp.: gene treX, component of a treXYZ operon, DNA and amino acid sequence determination and analysis, sequence comparison, genetic organization in the treXYZ operon, overview [Maruta 2000]
Names used in Arthrobacter sp.: glycogen 6-glucanohydrolase [Maruta 2000]; glycogen debranching enzyme [Maruta 2000]; TreX [Maruta 2000]

Protein in Thermobifida fusca: studied in [Ran 2016]
Natural substrates and products in Thermobifida fusca: amylopectin + H2O -> ? [Ran 2016]; beta-limit dextrin + H2O -> ? [Ran 2016]; glycogen + H2O -> ? [Ran 2016]
Substrates and products in Thermobifida fusca: waxy corn amylopectin + H2O -> ? [Ran 2016]
Subunits in Thermobifida fusca: x * 79000, SDS-PAGE [Ran 2016]
Cloning in Thermobifida fusca: expressed in Escherichia coli strain MDS42 [Ran 2016]
Names used in Thermobifida fusca: glycogen-6-glucanogydrolase [Ran 2016]

Protein in Ipomoea batatas: Q1AJM7 (cultivar White Star) [Nabemoto 2016]
Natural substrates and products in Ipomoea batatas: amylopectin + H2O -> ? [Nabemoto 2016]
Expression in Ipomoea batatas: up-regulated (the expression of isoform ISA2 is higher than that of the other two isoforms ISA1 and ISA3 in tuberous root at 109 days after planting) [Nabemoto 2016]
Source tissue in Ipomoea batatas: tuberous root [Nabemoto 2016]
Names used in Ipomoea batatas: ISA1 (isoform) [Nabemoto 2016]; ISA2 (isoform, enzymatically inactive) [Nabemoto 2016]; ISA3 (isoform) [Nabemoto 2016]; isoamylase-type debranching enzyme [Nabemoto 2016]

Protein in Musa acuminata: cv. Nanicao [Bierhals 2004]
Substrates and products in Musa acuminata: beta-limit dextrin + H2O -> maltose + ? [Bierhals 2004]; glycogen + H2O -> maltose + maltooligosaccharides [Bierhals 2004]; no activity with pullulan [Bierhals 2004]
Source tissue in Musa acuminata: fruit [Bierhals 2004]
Cloning in Musa acuminata: expression in Escherichia coli [Bierhals 2004]

Protein in Pseudomonas amyloderamosa SB-15: iam (P10342) [Ray 2011]
Substrates and products in Pseudomonas amyloderamosa SB-15: alpha-limit dextrin + H2O -> linear maltooligosaccharides [Ray 2011]; amylopectin + H2O -> maltose + maltooligosaccharides (isoamylase is a direct debranching enzyme with the ability to cleave all the alpha-1,6 linkages of glycogen both inner and outer branching points of soluble amylopectin) [Ray 2011]; beta-limit dextrin + H2O -> linear maltooligosaccharides [Ray 2011]; glycogen + H2O -> maltose + maltooligosaccharides [Ray 2011]; no activity towards pullulan [Ray 2011]

Protein in Chlamydomonas reinhardtii 330: A8IQR3, Isa1 (Q7X8Q2) [Sim 2014]
Substrates and products in Chlamydomonas reinhardtii 330: amylopectin + H2O -> ? [Sim 2014]; beta-limit dextrin + H2O -> ? [Sim 2014]; glycogen + H2O -> ? [Sim 2014]; pullulan is a poor substrate [Sim 2014]; starch + H2O -> ? (specific hydrolysis of alpha-1,6-glucosidic linkages; product: detection of aminobenzamide-labeled maltooligosaccharide products, overview) [Sim 2014]

Protein in Bacillus sp. (in: Bacteria) CICIM 304: L0C9D3 (isolated by screening a soil sample collected from a hot spring of Tengchong volcano in Yunnan, China) [Li 2013]
Natural substrates and products in Bacillus sp. (in: Bacteria) CICIM 304: amylopectin + H2O -> amylose + linear maltooligosaccharides [Li 2013]
Substrates and products in Bacillus sp. (in: Bacteria) CICIM 304: glycogen + H2O -> ? [Li 2013]; maltodextrin + H2O -> ? [Li 2013]; pullulan is a poor substrate [Li 2013]; soluble starch + H2O -> ? [Li 2013]

Protein in Oryza sativa Japonica Group: cultivar Zhonghua 11 [Shufen 2019]
Natural substrates and products in Oryza sativa Japonica Group: amylopectin + H2O -> ? [Shufen 2019]
Function in Oryza sativa Japonica Group: malfunction (seeds of the homozygous mutants, cr-isa1-1 (type 1, with an adenine insertion) and cr-isa1-2 (type 3, with a cytosine deletion) display a shrunken endosperm with significantly lower grain weight. Abnormal starch granules and amyloplasts are found in cr-isa1-1 and cr-isa1-2 endosperm cells. The contents of total starch, amylose and amylopectin in the endosperm of the cr-isa1 mutants are significantly reduced, whereas sugar content and starch gel consistency were observably increased compared to the wild type. The gelatinization temperature and starch chain length distributions of the cr-isa1 mutants are also altered. The transcript levels of most starch synthesis-related genes are significantly lower in cr-isa1 mutants) [Shufen 2019]
Source tissue in Oryza sativa Japonica Group: endosperm [Shufen 2019]
Names used in Oryza sativa Japonica Group: ISA1 [Shufen 2019]; isoamylase 1 [Shufen 2019]

Protein in Pseudomonas amyloderamosa SMP1: SMP1 [Ara 1993, Krohn 1997]
Substrates and products in Pseudomonas amyloderamosa SMP1: amylopectin + H2O -> maltose + maltooligosaccharides (or the beta-limit dextrins, cleaves the branching points completely in vitro) [Ara 1993]; glycogen + H2O -> maltose + maltooligosaccharides (cleaves the branching points completely in vitro) [Ara 1993]; glycogen + H2O -> maltose + maltooligosaccharides (or the beta-limit dextrins) [Ara 1993]; maltose + H2O -> ? (iam gene induced by maltose) [Krohn 1997]

Protein in Pisum sativum: studied in [Hussain 2009]
Substrates and products in Pisum sativum: isoform Psisa2 most likely does not have catalytic activity; products: (not stated) [Hussain 2009]
Subunits in Pisum sativum: More isozymes Psisa1, Psisa2, and Psisa3, structure comparisons [Hussain 2009]
Cloning in Pisum sativum: cloning of cDNAs of different isoforms, Psisa1-Psisa3, DNA and amino acid sequence determination and analysis, phylogenetic analysis and sequence comparisons, overview [Hussain 2009]
Organism in Pisum sativum: different isoforms Psisa1-Psisa3 [Hussain 2009]

Protein in Synechococcus elongatus: studied in [Kobayashi 2016]
Substrates and products in Synechococcus elongatus: phytoglycogen + H2O -> ? (the liberated chains from phytoglycogen are enriched in short chains of DP3-6, but contained longer chains of DP higer than 7, decreasing in amounts with the increase in chain-length until DP about 15) [Kobayashi 2016]
Cloning in Synechococcus elongatus: expressed in Escherichia coli BL21 cells [Kobayashi 2016]
Purification in Synechococcus elongatus: HitrapQ column chromatography and TSKgel DEAE-5PW column chromatography [Kobayashi 2016]
Names used in Synechococcus elongatus: ISA [Kobayashi 2016]

Protein in Cytophaga sp.: studied in [Lee 1972]
Molecular weight in Cytophaga sp.: 120000 Da [Lee 1972]
Application in Cytophaga sp.: analysis (structural determination of glycogen and starch components) [Lee 1972]
Names used in Cytophaga sp.: Cythophaga isoamylase [Lee 1972]

Protein in Dickeya chrysanthemi PY35: PY35 [Lim 2001]
Substrates and products in Dickeya chrysanthemi PY35: amylopectin + H2O -> ? (product: hydrolysis of alpha-1,6-linkages) [Lim 2001]; glycogen + H2O -> ? (80% activity compared to amylopectin) [Lim 2001]; no substrate: dextran, amylose [Lim 2001]

Protein in Arabidopsis thaliana Col-0: ISA1 (O04196), ISA2 (Q8L735) (ISA1 (O04196): gene isa1; ISA2 (Q8L735): gene isa2) [Facon 2013]
Natural substrates and products in Arabidopsis thaliana Col-0: amylopectin + H2O -> ? [Facon 2013]; Arabidopsis starch + H2O -> ? [Facon 2013]; beta-limit dextrin + H2O -> ? [Facon 2013]

Names used in unnamed organism: plant isoamylase [Lee 1972]; yeast isoamylase [Lee 1972]; alpha 1,6-glucan hydrolase [Rahman 1998]

Protein in Homo sapiens: studied in [Clave 1995]
Application in Homo sapiens: medicine (diagnosis of acute pancreatitis in humans) [Clave 1995]
Names used in Homo sapiens: pancreatic isoamylase isoA [Clave 1995]

Protein in Pseudomonas amyloderamosa WU7211-2: studied in [Wang 2010]
Natural substrates and products in Pseudomonas amyloderamosa WU7211-2: isoamylase is one of the starch-debranching enzymes which catalyzes the hydrolysis of alpha-1,6-glucosidic linkages specific in alpha-glucans including amylopectin, branched starch, and glycogen [Wang 2010]
Substrates and products in Pseudomonas amyloderamosa WU7211-2: corn amylopectin + H2O -> ? [Wang 2010]

Protein in Arthrobacter sp. Q36: gene treX, component of a treXYZ operon [Maruta 2000]
Natural substrates and products in Arthrobacter sp. Q36: glycogen + H2O -> maltodextrin [Maruta 2000]; isoamylase catalyzes the hydrolysis of alpha-1,6-glucosidic linkage specifically in amylopectin, glycogen and derived oligosaccharides [Maruta 2000]

Protein in Pseudomonas amyloderamosa MI-414: isomylase-hyperproducing mutant of SB-15 [Fujita 1990]
Substrates and products in Pseudomonas amyloderamosa MI-414: maltose + H2O -> ? (iam gene induced by maltose) [Fujita 1990]

Protein in Pseudomonas amyloderamosa JD210: isoamylase-hyperproducing mutant [Krohn 1997]
Substrates and products in Pseudomonas amyloderamosa JD210: maltose + H2O -> ? (iam gene induced by maltose) [Krohn 1997]

Protein in Pseudomonas sp. 'amyloderamosa': studied in [Yoon 2005]
Activators (+) in Pseudomonas sp. 'amyloderamosa': polyethyleneglycol 2000 (maximal activation of 58% at 0.04% PEG 2000 Da) [Yoon 2005]

Protein in Lederbergia lentus JNU3: studied in [Li 2016]
Substrates and products in Lederbergia lentus JNU3: glycogen + H2O -> ? [Li 2016]

Protein in Synechococcus elongatus PCC7942: studied in [Kobayashi 2016]
Substrates and products in Synechococcus elongatus PCC7942: phytoglycogen + H2O -> ? (the liberated chains from phytoglycogen are enriched in short chains of DP3-6, but contained longer chains of DP higer than 7, decreasing in amounts with the increase in chain-length until DP about 15) [Kobayashi 2016]

Protein in Pseudomonas amyloderamosa WU-5315: isoamylase hyperproducing mutant derived from JD-210 [Lin 1994]

Protein in Bacillus sp. (in: Bacteria) KSM-K16: KSM-K16 [Ito 1998]

References:
[Spencer-Martins 1982] Spencer-Martins, I. Extracellular isoamylase produced by the yeast Lipomyces kononenkoae (1982), Appl. Environ. Microbiol., 44, 1253-1257.
[Lee 1972] Lee, E.Y.C.; Whelan, W.J. Glycogen and starch debranching enzymes (1972), The Enzymes, 3rd Ed. (Boyer, P. D. , ed. ), 5, 191-234.
[Fujita 1990] Fujita, F.; Sakai, S.; Futai, M.; Amemura, A. Characterization of an isoamylase-hyperproducing mutant of Pseudomonas amyloderamosa (1990), Agric. Biol. Chem., 54, 2315-2321.
[Ara 1993] Ara, K.; Saeki, K.; Ito, S. Purification and characterization of an alkaline isomylase from an alkalophilic strain of Bacillus (1993), J. Gen. Microbiol., 139, 781-786.
[Lin 1994] Lin, L.L.; Fang, T.Y.; Chu, W.S.; Hsu, W.H. Improved elution of isoamylase adsorbed on raw starch and the preservation of purified enzyme (1994), Lett. Appl. Microbiol., 19, 383-385.
[Clave 1995] Clave, P.; Guillaumes, S.; Blanco, I.; Nabau, N.; Merce, J.; Farre, A.; Marruecos, L.; Lluis, F. Amylase, lipase, pancreatic isoamylase, and phospholipase A in diagnosis of acute pancreatitis (1995), Clin. Chem., 41, 1129-1134.
[Ito 1998] Ito, S.; Kobayashi, T.; Ara, K.; Ozaki, K.; Kawai, S.; Hatada, Y. Alkaline detergent enzymes from alkaliphiles: enzymatic properties, genetics, and structures (1998), Extremophiles, 2, 185-190.
[Krohn 1997] Krohn, M.; Barry, G.F.; Kishore, G.M. An isoamylase with neutral pH optimum from a Flavobacterium species: cloning, characterization and expression of the iam gene (1997), Mol. Gen. Genet., 254, 469-478.
[Rahman 1998] Rahman, A.; Wong, K.s.; Jane, J.l.; Myers, A.M.; James, M.G. Characterization of SU1 isoamylase, a determinant of storage starch structure in maize (1998), Plant Physiol., 117, 425-435.
[Lim 2001] Lim, W.J.; Park, S.R.; Cho, S.J.; Kim, M.K.; Ryu, S.K.; Hong, S.Y.; Seo, W.T.; Kim, H.; Yun, H.D. Cloning and characterization of an intracellular isoamylase gene from Pectobacterium chrysanthemi PY35 (2001), Biochem. Biophys. Res. Commun., 287, 348-354.
[Genschel 2002] Genschel, U.; Abel, G.; Loerz, H.; Luetticke, S. The sugary-type isoamylase in wheat: tissue distribution and subcellular localisation (2002), Planta, 214, 813-820.
[Yoon 2005] Yoon, S.; Robyt, J.F. Activation and stabilization of 10 starch-degrading enzymes by Triton X-100, polyethylene glycols, and polyvinyl alcohols (2005), Enzyme Microb. Technol., 37, 556-562.
[Bierhals 2004] Bierhals, J.D.; Lajolo, F.M.; Cordenunsi, B.R.; Oliveira do Nascimento, J.R. Activity, cloning, and expression of an isoamylase-type starch-debranching enzyme from banana fruit (2004), J. Agric. Food Chem., 52, 7412-7418.
[Kubo 2005] Kubo, A.; Rahman, S.; Utsumi, Y.; Li, Z.; Mukai, Y.; Yamamoto, M.; Ugaki, M.; Harada, K.; Satoh, H.; Konik-Rose, C.; Morell, M.; Nakamura, Y. Complementation of sugary-1 phenotype in rice endosperm with the wheat isoamylase1 gene supports a direct role for isoamylase1 in amylopectin biosynthesis (2005), Plant Physiol., 137, 43-56.
[Takashima 2007] Takashima, Y.; Senoura, T.; Yoshizaki, T.; Hamada, S.; Ito, H.; Matsui, H. Differential chain-length specificities of two isoamylase-type starch-debranching enzymes from developing seeds of kidney bean (2007), Biosci. Biotechnol. Biochem., 71, 2308-2312.
[Wang 2010] Wang, S.; Lai, J.; Huang, M.; Tai, C.; Liu, H. Deactivation of isoamylase and β-amylase in the agitated reactor under supercritical carbon dioxide (2010), Bioprocess Biosyst. Eng., 33, 1007-1015.
[Mutungi 2009] Mutungi, C.; Onyango, C.; Jaros, D.; Henle, T.; Rohm, H. Determination of optimum conditions for enzymatic debranching of cassava starch and synthesis of resistant starch type III using central composite rotatable design (2009), Starch Staerke, 61, 367-376.
[Hussain 2009] Hussain, H.; Martin, C. Comparative analysis of primary and secondary structure for pea isoamylase isoforms predicts different catalytic properties against glucan substrates (2009), Starch Staerke, 61, 570-577.
[Ray 2011] Ray, R. Microbial isoamylases: An overview (2011), Am. J. Food Technol., 6, 1-18.
[Maruta 2000] Maruta, K.; Kubota, M.; Fukuda, S.; Kurimoto, M. Cloning and nucleotide sequence of a gene encoding a glycogen debranching enzyme in the trehalose operon from Arthrobacter sp. Q36 (2000), Biochim. Biophys. Acta, 1476, 377-381.
[Xu 2014] Xu, Y.; Zhou, X.; Bai, Y.; Wang, J.; Wu, C.; Xu, X.; Jin, Z. Cycloamylose production from amylomaize by isoamylase and Thermus aquaticus 4-alpha-glucanotransferase (2014), Carbohydr. Polym., 102, 66-73.
[Sim 2014] Sim, L.; Beeren, S.R.; Findinier, J.; Dauvillee, D.; Ball, S.G.; Henriksen, A.; Palcic, M.M. Crystal structure of the Chlamydomonas starch debranching enzyme isoamylase ISA1 reveals insights into the mechanism of branch trimming and complex assembly (2014), J. Biol. Chem., 289, 22991-23003.
[Li 2013] Li, Y.; Niu, D.; Zhang, L.; Wang, Z.; Shi, G. Purification, characterization and cloning of a thermotolerant isoamylase produced from Bacillus sp. CICIM 304 (2013), J. Ind. Microbiol. Biotechnol., 40, 437-446.
[Park 2014] Park, Y.; Nishikawa, T.; Tomooka, N.; Nemoto, K. Molecular characterization of an isoamylase 1-type starch debranching enzyme (DBEI) in grain amaranth (Amaranthus cruentus L.) (2014), Mol. Biol. Rep., 41, 7857-7864.
[Facon 2013] Facon, M.; Lin, Q.; Azzaz, A.M.; Hennen-Bierwagen, T.A.; Myers, A.M.; Putaux, J.L.; Roussel, X.; DHulst, C.; Wattebled, F. Distinct functional properties of isoamylase-type starch debranching enzymes in monocot and dicot leaves (2013), Plant Physiol., 163, 1363-1375.
[Ran 2016] Ran, H.; Wu, J.; Wu, D.; Duan, X. Enhanced production of recombinant Thermobifida fusca isoamylase in Escherichia coli MDS42 (2016), Appl. Biochem. Biotechnol., 180, 464-476 .
[Hu 2016] Hu, L.; Zheng, Y.; Peng, Y.; Yao, C.; Zhang, H. The optimization of isoamylase processing conditions for the preparation of high-amylose ginkgo starch (2016), Int. J. Biol. Macromol., 86, 105-111 .
[Li 2016] Li, Y.; Zhang, L.; Ding, Z.; Gu, Z.; Shi, G. Engineering of isoamylase improvement of protein stability and catalytic efficiency through semi-rational design (2016), J. Ind. Microbiol. Biotechnol., 43, 3-12 .
[Nabemoto 2016] Nabemoto, M.; Watanabe, R.; Ohsu, M.; Sato, K.; Otani, M.; Nakayachi, O.; Watanabe, M. Molecular characterization of genes encoding isoamylase-type debranching enzyme in tuberous root of sweet potato, Ipomoea batatas (L.) Lam. (2016), Plant Biotechnol., 33, 351-359 .
[Kobayashi 2016] Kobayashi, T.; Sasaki, S.; Utsumi, Y.; Fujita, N.; Umeda, K.; Sawada, T.; Kubo, A.; Abe, J.; Colleoni, C.; Ball, S.; Nakamura, Y. Comparison of chain-length preferences and glucan specificities of isoamylase-type alpha-glucan debranching enzymes from rice, Cyanobacteria, and Bacteria (2016), PLoS ONE, 11, e0157020 .
[Shufen 2019] Shufen, C.; Yicong, C.; Baobing, F.; Guiai, J.; Zhonghua, S.; Ju, L.; Shaoqing, T.; Jianlong, W.; Peisong, H.; Xiangjin, W. Editing of rice isoamylase gene ISA1 provides insights into its function in starch formation (2019), Rice Sci., 26, 77-87 .